Candidate Homo sapiens genes, from OCR of the figure and alias matching: CPT2, CIC, PC, NNT, ACLY

Caption: Schematic representation of the “β-oxidation shuttle” in mitochondria: connection of β-oxidation to the citrate-malate shuttle and formation of a separate and independent metabolic pathway, which has its own energy efficiency, own oxygen consumption, and own influence on other metabolic pathways. The green arrows indicate the metabolic flux from fatty acids. The red arrows indicate the metabolic flux from glucose. The red blunt ends indicate the inhibition of a particular enzyme. The blue arrows indicate the malate-citrate shuttle. ACLY: ATP citrate lyase; CIC: mitochondrial citrate carrier; CTP1 and CTP2: carnitine palmitoyl transferases 1 and 2; F6P: fructose-6-phosphate/fructose-1,6-bisphosphate; G6P: glucose-6-phosphate; GAP: glyceraldehyde-3-phosphate; a-KG: a-ketoglutarate; MPC: mitochondrial pyruvate carrier; NNT: NAD(P) transhydrogenase; OAA: oxaloacetate; PDK: pyruvate dehydrogenase kinase; PDH: pyruvate dehydrogenase; PC: pyruvate carboxylase; PFK1: phosphofructokinase-1; PK: pyruvate kinase; PEP: phosphoenolpyruvate; Succ: succinate.
Paper: A “Weird” Mitochondrial Fatty Acid Oxidation as a Metabolic “Secret” of Cancer. Zhivko Zhelev, et al. Oxid Med Cell Longev. 2022;2022:2339584. PMC8847026, F12
Pathway figure: “Weird” Mitochondrial Fatty Acid Oxidation as a Metabolic “Secret” of Cancer
